Causal activity model. Organism: Homo sapiens.

1. metalloendopeptidase activity, enabled by OMA1 [direct assay: PMID 32132706, PMID 32132707]
   input: DELE1 [PMID 32132707, PMID 38340717]
   occurs in: mitochondrial intermembrane space [PMID 32132706, PMID 32132707]
   part of: cellular response to stress [PMID 32132706, PMID 32132707]
   small-molecule activator (+): deferiprone
   directly positively regulates (+) step 2 (DELE1 protein serine/threonine kinase activator activity) [direct assay: PMID 32132706, PMID 32132707]
2. protein serine/threonine kinase activator activity, enabled by DELE1 [direct assay: PMID 38340717]
   input: EIF2AK1 [PMID 38340717]
   occurs in: cytosol [PMID 32132706, PMID 32132707]
   part of: HRI-mediated signaling (part of positive regulation of mitophagy (part of cellular response to stress)) [PMID 38340717]
   directly positively regulates (+) step 3 (EIF2AK1 eukaryotic translation initiation factor 2alpha kinase activity) [direct assay: PMID 32132706, PMID 32132707]
3. eukaryotic translation initiation factor 2alpha kinase activity, enabled by EIF2AK1 [direct assay: PMID 38340717]
   input: EIF2S1 [PMID 38340717]
   occurs in: cytosol [PMID 32132706, PMID 32132707]
   part of: HRI-mediated signaling (part of positive regulation of mitophagy (part of protein localization to mitochondrion)) [PMID 38340717]
   directly negatively regulates (-) step 4 (EIF2S1 activity) [direct assay: PMID 32132706, PMID 32132707]
4. activity of EIF2S1 [curator inference from authoritative source: PMID 16289705]
   occurs in: mitochondrion [PMID 38340717]
   part of: mitophagy [PMID 38340717]

Gene products: DELE1, EIF2AK1, EIF2S1, OMA1

Model: Activation of mitophagy in response to mitochondrial damage via activation of EIF2AK1/HRI by DELE1 (Human).